Ethanol Drug Metabolism Action Pathway (SMP0143332)

Organism: Homo sapiens
Category: Metabolite Pathway / Drug Action

Compounds and other labels in the diagram
Ethanol